# [histone H3]-lysine79 N-trimethyltransferase
EC 2.1.1.360
Class: Transferases > Transferring one-carbon groups > Methyltransferases
Systematic name: S-adenosyl-L-methionine:[histone H3]-L-lysine79 N6-trimethyltransferase
Also called: DOT1L (gene name); KMT4 (gene name)

Reaction:
* 3 S-adenosyl-L-methionine + a [histone H3]-L-lysine79 = 3 S-adenosyl-L-homocysteine + a [histone H3]-N6,N6,N6-trimethyl-L-lysine79 (overall reaction)
* (1a) S-adenosyl-L-methionine + a [histone H3]-L-lysine79 = S-adenosyl-L-homocysteine + a [histone H3]-N6-methyl-L-lysine79
* (1b) S-adenosyl-L-methionine + a [histone H3]-N6-methyl-L-lysine79 = S-adenosyl-L-homocysteine + a [histone H3]-N6,N6-dimethyl-L-lysine79
* (1c) S-adenosyl-L-methionine + a [histone H3]-N6,N6-dimethyl-L-lysine79 = S-adenosyl-L-homocysteine + a [histone H3]-N6,N6,N6-trimethyl-L-lysine79

Reactions in KEGG:
* Protein lysine + S-Adenosyl-L-methionine <=> Protein N6-methyl-L-lysine + S-Adenosyl-L-homocysteine (R03875)
* S-Adenosyl-L-methionine + Protein N6-methyl-L-lysine <=> S-Adenosyl-L-homocysteine + Protein N6,N6-dimethyl-L-lysine (R04866)
* S-Adenosyl-L-methionine + Protein N6,N6-dimethyl-L-lysine <=> S-Adenosyl-L-homocysteine + Protein N6,N6,N6-trimethyl-L-lysine (R04867)

Substrates:
* S-adenosyl-L-methionine; [histone H3]-L-lysine79; [histone H3]-N6-methyl-L-lysine79; [histone H3]-N6,N6-dimethyl-L-lysine79

Products:
* S-adenosyl-L-homocysteine; [histone H3]-N6,N6,N6-trimethyl-L-lysine79; [histone H3]-N6-methyl-L-lysine79; [histone H3]-N6,N6-dimethyl-L-lysine79

Pathways:
* Lysine degradation (map00310)
* Metabolic pathways (map01100)

Comment:
* The enzyme successively methylates the L-lysine79 residue of histone H3 (H3K79), ultimately generating a trimethylated form. These modifications influence the binding of chromatin-associated proteins. This is the only known methylation event of a lysine residue within the core region of a histone, as all other such modifications occur at the tail.

Orthologs:
* [histone H3]-lysine79 N-trimethyltransferase (DOT1L, DOT1, K11427): human DOT1L; budding yeast DOT1

History:
* EC 2.1.1.360 created 1976 as EC 2.1.1.43, modified 1982, modified 1983, part transferred 2019 to EC 2.1.1.360

References:
* Feng Q et al. Methylation of H3-lysine 79 is mediated by a new family of HMTases without a SET  domain. Curr Biol 12:1052-8 (2002) PMID:12123582
* Ng HH et al. Lysine methylation within the globular domain of histone H3 by Dot1 is important  for telomeric silencing and Sir protein association. Genes Dev 16:1518-27 (2002) PMID:12080090
* Min J et al. Structure of the catalytic domain of human DOT1L, a non-SET domain nucleosomal histone methyltransferase. Cell 112:711-23 (2003) PMID:12628190
* Steger DJ et al. DOT1L/KMT4 recruitment and H3K79 methylation are ubiquitously coupled with gene transcription in mammalian cells. Mol Cell Biol 28:2825-39 (2008) PMID:18285465
